FAD reductase (NADH)
EC 1.5.1.37
Class: Oxidoreductases > Acting on the CH-NH group of donors > With NAD+ or NADP+ as acceptor
Systematic name: FADH2:NAD+ oxidoreductase
Also called: NADH-FAD reductase; NADH-dependent FAD reductase; NADH:FAD oxidoreductase; NADH:flavin adenine dinucleotide oxidoreductase

## Reaction
- FADH2 + NAD+ = FAD + NADH + H+

## Reactions in KEGG
- FADH2 + NAD+ <=> FAD + NADH + H+ (R09748)

## Substrates
- FADH2; NAD+

## Products
- FAD; NADH; H+

## Pathways
- Riboflavin metabolism (map00740)
- Metabolic pathways (map01100)

## Comment
- The enzyme from Burkholderia phenoliruptrix can reduce either FAD or flavin mononucleotide (FMN) but prefers FAD. Unlike EC 1.5.1.36, flavin reductase (NADH), the enzyme can not reduce riboflavin. The enzyme does not use NADPH as acceptor.

## Orthologs
- resorcinol 4-hydroxylase (FADH2) reductase component (graD, K29134)
- flavin reductase (tftC, tcpX, K15245)

## History
- EC 1.5.1.37 created 2011

## References
- Gisi MR and Xun L. Characterization of chlorophenol 4-monooxygenase (TftD) and NADH:flavin adenine dinucleotide oxidoreductase (TftC) of Burkholderia cepacia AC1100. J Bacteriol 185:2786-92 (2003) PMID:12700257
